MNXR155459: reaction in the MetaNetX namespace

Reaction: (S)-3-Hydroxydodecanoyl-CoA (MNXM1092755) + NAD(+) (MNXM8) = 3-oxo-dodecanoyl-coa (MNXM1093499) + NADH (MNXM10)
Not balanced or not checked.

The same reaction in each source database:
- BiGG D3OR: H+ + Nicotinamide adenine dinucleotide - reduced + 3-oxo-dodecanoyl-coa = Nicotinamide adenine dinucleotide + (S)-3-Hydroxydodecanoyl-CoA
